Organism: Homo sapiens
Source: DisGeNet, disease

Members (2):
1. PHGDH, PSAT1

Category: Neu-Laxova syndrome